MNXR197644: cyanidin 3-O-(6-O-glucosyl-2-O-xylosylgalactoside) 6'''-O-hydroxycinnamoyltransferase

Reaction: D-glucose (MNXM1364061) + cyanidin O-O-[6-O-(6-O-feruloyl-beta-D-glucosyl)-2-O-beta-D-xylosyl-beta-D-galactoside] (MNXM1368273) = Cyanidin 3-O-(6''-glucosyl-2''-xylosylgalactoside) (MNXM1368534) + 1-O-[(E)-feruloyl]-beta-D-glucose (MNXM13920)
Mass and charge balanced.
Compounds:
- D-glucose (MNXM1364061; chebi:4167), C6H12O6, charge 0, SMILES OC[C@H]1OC(O)[C@H](O)[C@@H](O)[C@@H]1O
- cyanidin O-O-[6-O-(6-O-feruloyl-beta-D-glucosyl)-2-O-beta-D-xylosyl-beta-D-galactoside] (MNXM1368273; seedM:cpd35504), C42H46O23, charge 0, SMILES COC1=CC(/C=C/C(=O)OC[C@H]2O[C@@H](OC[C@H]3O[C@H](OC4=C(C5=CC=C(O)C(O)=C5)OC5=CC(O)=CC(=O)C5=C4)[C@H](O[C@@H]4OC[C@@H](O)[C@H](O)[C@H]4O)[C@@H](O)[C@H]3O)[C@H](O)[C@@H](O)[C@@H]2O)=CC=C1O
- Cyanidin 3-O-(6''-glucosyl-2''-xylosylgalactoside) (MNXM1368534; seedM:cpd05519), C32H38O20, charge 0, SMILES O=C1C=C(O)C=C2OC(C3=CC=C(O)C(O)=C3)=C(O[C@@H]3O[C@H](CO[C@@H]4O[C@H](CO)[C@@H](O)[C@H](O)[C@H]4O)[C@H](O)[C@H](O)[C@H]3O[C@@H]3OC[C@@H](O)[C@H](O)[C@H]3O)C=C12
- 1-O-[(E)-feruloyl]-beta-D-glucose (MNXM13920; chebi:81321), C16H20O9, charge 0, SMILES COC1=CC(/C=C/C(=O)O[C@@H]2O[C@H](CO)[C@@H](O)[C@H](O)[C@H]2O)=CC=C1O
EC numbers: 2.3.1.213 (cyanidin 3-O-(6-O-glucosyl-2-O-xylosylgalactoside) 6'''-O-hydroxycinnamoyltransferase)

The same reaction in each source database:
- ModelSEED rxn42790: 1-Feruloyl-D-glucose + cyanidin 3-O-(6-O-beta-D-glucosyl-2-O-beta-D-xylosyl-beta-D-galactoside) = D-Glucose + cyanidin O-O-[6-O-(6-O-feruloyl-beta-D-glucosyl)-2-O-beta-D-xylosyl-beta-D-galactoside]
